A human gene variant entry

Variations
mutations; OmimVar: 108961

Networks
Hormone/cytokine signaling (nt06325)

Diseases
Miura-type epiphyseal chondrodysplasia (H02679)

The variant described above: NPR2 gain-of-function mutation
KEGG variant 4882v2, Homo sapiens
Type: Gain of function
Gene: NPR2  natriuretic peptide receptor 2

References
Miura K et al. An overgrowth disorder associated with excessive production of cGMP due to a gain-of-function mutation of the natriuretic peptide receptor 2 gene. PLoS One 7:e42180 (2012) PMID:22870295
